Pathway figure: Transcriptional regulation of aspartate Beta-hydroxylase (ASPH)
Paper: Recent advances in research on aspartate β-hydroxylase (ASPH) in pancreatic cancer: A brief update. Guofang Hou, et al. Bosn J Basic Med Sci. 2018 Nov;18(4):297-304. PMC6252103, FIGURE 1
Text mining of the figure suggests these Homo sapiens genes: IGF1, IGF1R, IRS1, PDK1, CTNNB1, ASPH

Caption: The role of the Wnt/β-catenin, insulin (IN)/insulin-like growth factor 1 (IGF-1)/insulin receptor substrate 1 (IRS1)/phosphatidylinositol-3-kinase (PI3K)/protein kinase B (Akt), and IN/IGF-1/IRS1/mitogen-activated protein kinase (MAPK)/extracellular-signal-regulated kinase (ERK) signaling pathways in the transcriptional regulation of aspartate β-hydroxylase (ASPH). The binding of Wnt ligand to Frizzled (FZD) cell-surface receptors and low density lipoprotein (LDL)-receptor-related proteins 5 and 6 (LRP5 and LRP6) leads to the accumulation of β-catenin in the cytoplasm. β-catenin then moves into the nucleus where it interacts with T-cell factor/lymphoid enhancer-binding factor (TCF/LEF) proteins to form a transcriptional regulatory complex and activate the transcription of target genes such as IRS1. The overexpressed IRS1 relays signals from activated IN/IGF-1 receptors to downstream effector cascades such as the ERK/MAPK and PI3K/Akt signaling, and thus upregulate the expression of ASPH as a downstream target of these pathways. Namely, binding of IN and IGF-1 to insulin receptor (IR) and IGF-1 receptor (IGF1R), respectively leads to the activation of the intrinsic tyrosine kinase. The kinase catalyzes the phosphorylation of tyrosine (Y-P) on intracellular IRS1 and activates PI3K, which then phosphorylates phosphatidylinositol (4,5)-bisphosphate (PIP2) and generates phosphatidylinositol (3,4,5)-trisphosphate (PIP3). PIP3 interacts with phosphoinositide-dependent kinase 1 (PDK1), initiating a cascade of phosphorylation events and leading to the activation of Akt. The tyrosine phosphorylation of IRS1 can also result in the activation of the downstream MAPK pathway, i.e., PY-IRS1 interacts with growth factor receptor-bound protein 2 (Grb2) and synaptophysin (Syp) proteins leading to the sequential activation of p21ras, mitogen-activated protein kinase kinase (MAPKK), and MAPK [,,,].
